Relations of Homo sapiens ACHE in Recon X, through Pathway Commons
These relations were computed from reaction records, so a cited paper may support only one of the underlying steps.

ACHE catalyses a step that follows the step catalysed by SLC18A3 [PMID 1517212, 1748670, 11053835, 11283752, 12519779, 12827358 and 5 more].
ACHE catalyses a step that precedes the step catalysed by SLC22A2 [PMID 1517212, 11283752, 12883891]; SLC22A5 [PMID 1517212, 11283752, 12883891]; SLC5A7 [PMID 1517212, 1748670, 11027560, 11053835, 11068039, 11283752 and 3 more]; SLC7A9 [PMID 1517212, 11283752, 12739169].
ACHE controls consumption of acetylcholine [PMID 3075, 1517212, 1748670, 1909249, 11053835, 11283752 and 5 more].
ACHE controls production of acetate [PMID 1517212, 1748670, 11053835, 11283752, 18457821]; choline [PMID 1517212, 1748670, 11053835, 11283752, 18457821].